Organism: Mus musculus

Ligands in cell-cell communication lists:
1. Il12a+Il27: listed by LIANA mouse consensus

Receptor: Il12rb2+Il27ra